Metabolic pathway map of DEPs (A) and metabolic transitions evidenced from upregulated DEPs (B) during yellowing
Structural, functional and proteomic changes of proteins during rice yellowing. Yuqian Liu, et al. Food Chem X. 2025 Oct;31(NA). PMC12519176, F6

Metabolic pathway map of DEPs (A) and metabolic transitions evidenced from upregulated DEPs (B) during yellowing. (storage condition: 40 °C/60 % RH; n = 3)
